Relations of Homo sapiens TMEM120B in Comparative Toxicogenomics Database, through Pathway Commons

TMEM120B is affected by (+)-catechin [PMID 24763279]; (-)-epigallocatechin 3-gallate [PMID 22079256]; 17beta-estradiol [PMID 20660070, 31614463]; 2,3,7,8-tetrachlorodibenzodioxine [PMID 29704546]; 4,4'-sulfonyldiphenol [PMID 31601247]; CH-223191 [PMID 29704546]; Copper [PMID 20971185]; Lactic Acid [PMID 30851411]; N(alpha)-methyl-L-tryptophan [PMID 31054353]; Resveratrol [PMID 23557933]; all-trans-retinoic acid [PMID 33167477]; bisphenol A [PMID 25181051, 33670352]; cisplatin [PMID 27392435]; doxorubicin [PMID 29803840]; fulvestrant [PMID 31601247]; leflunomide [PMID 28988120]; methotrexate [PMID 24449571]; potassium chromate [PMID 22079256]; progesterone [PMID 20660070]; rifampicin [PMID 24552687]; sunitinib [PMID 31533062].